Pathway figure: Meclozine Facilitates Proliferation and Differentiation of Chondrocytes by Attenuating Abnormally Activated FGFR3 Signaling in Achondroplasia
Paper: Meclozine Facilitates Proliferation and Differentiation of Chondrocytes by Attenuating Abnormally Activated FGFR3 Signaling in Achondroplasia. Masaki Matsushita, et al. PLoS One. 2013;8(12):e81569. PMC3852501, F6
Possible Homo sapiens genes, matched automatically to the figure's text: PRKG1, MAP2K2, FGFR3, MAP2K1, FGF8, ARAF, RAF1, FGF16, STAT5A, FGF19, FGF17, FGF12, FGF7, FGF23, FGF9, FGF5, FGF6, STAT2, FGF18, STAT5B, FGF10, FGF1, NRAS, FGF21, FGF22, STAT1, FGF11, FGF2, FGF3, STAT4, KRAS, BRAF, STAT3, HRAS, FGF4, MAPK3, FGF20, FGF14, MAPK1, STAT6, FGF13, CNP

Caption: Activations of MAPK (mitogen-activated protein kinase) and STAT (signal transducers and activators of transcription) negatively regulate chondrocyte proliferation and differentiation. MAPK signaling includes sequential stimulation of a signaling cascade involving RAS, RAF, MEK, and ERK. CNP binding to natriuretic peptide receptor-B induces the generation of the second messenger cGMP, which activates PKG and leads to attenuation of the MAPK pathway by inhibiting RAF activation. NF449 , A31 , and P3 are recently identified FGFR3 inhibitors. NF449 and A31 have inhibitory effects on the kinase activity of FGFR3. P3 has an affinity for extracellular domain of FGFR3. Meclozine attenuates ERK phosphorylation.
